ABC transporter L-proline glycine betaine (TC 3.A.1.12.1) (SEED subsystem)

Functional roles, each with the reactions it catalyses.

L-proline glycine betaine binding ABC transporter protein proX (TC 3.A.1.12.1)
  rxn05165: H2O [inside] + ATP [inside] + L-Proline [outside] => ADP [inside] + Phosphate [inside] + H+ [inside] + L-Proline [inside]
  rxn05181: H2O [inside] + ATP [inside] + BET [outside] => ADP [inside] + Phosphate [inside] + H+ [inside] + BET [inside]

Class: Membrane Transport > ABC transporters